Enzyme: [acetyl-CoA carboxylase]-phosphatase
EC 3.1.3.44
Class: Hydrolases > Acting on ester bonds > Phosphoric-monoester hydrolases
Systematic name: [acetyl-CoA:carbon-dioxide ligase (ADP-forming)]-phosphate phosphohydrolase

Reaction:
[acetyl-CoA carboxylase] phosphate + H2O = [acetyl-CoA carboxylase] + phosphate

Reactions in KEGG:
[Acetyl-CoA carboxylase] phosphate + H2O <=> [Acetyl-CoA carboxylase] + Orthophosphate (R03273)

Substrates:
[acetyl-CoA carboxylase] phosphate; H2O

Products:
[acetyl-CoA carboxylase]; phosphate

Comment:
Simultaneously dephosphorylates and activates EC 6.4.1.2 acetyl-CoA carboxylase. Acts similarly on EC 1.1.1.88 (hydroxymethylglutaryl-CoA reductase), EC 2.4.1.1 (phosphorylase), EC 2.4.1.11 [glycogen(starch) synthase], and dephosphorylates phosphoprotamine and 4-nitrophenyl phosphate. Not identical to EC 3.1.3.17 ([phosphorylase] phosphatase ) or EC 3.1.3.43 {[pyruvate dehydrogenase (acetyl-transferring)]-phosphatase}.

History:
EC 3.1.3.44 created 1983

References:
Krakower GR and Kim KH. Purification and properties of acetyl-CoA carboxylase phosphatase. J Biol Chem 256:2408-13 (1981) PMID:6257718
